EC 5.1.3.2: UDP-glucose 4-epimerase (BRENDA) (part 5 of 7)
Reaction: UDP-alpha-D-glucose = UDP-alpha-D-galactose

Protein in Trypanosoma brucei: studied in [Alphey 2006, Urbaniak 2006a, Urbaniak 2006b]
Natural substrates and products in Trypanosoma brucei: UDP-alpha-D-glucose <=> UDP-alpha-D-galactose (The enzyme UDP-glucose 4'-epimerase (GalE) interconverts UDP-glucose (UDP-Glc) and UDP-galactose (UDP-Gal).) [Urbaniak 2006a]; UDP-alpha-D-glucose -> UDP-alpha-D-galactose (Galactose metabolism is essential for the survival of Trypanosoma brucei, the etiological agent of African sleeping sickness.) [Urbaniak 2006b]
Activators (+) in Trypanosoma brucei: NADH [Alphey 2006]; NADPH [Alphey 2006]
Inhibitors (-) in Trypanosoma brucei: bisprasin [Urbaniak 2006a]; diamino(dimethylamino)methyl (E)-{(8alpha,13E,14alpha)-14-[2-(furan-3-yl)ethyl]-8-methylpodocarpan-13-ylidene}methyl sulfate [Urbaniak 2006a]; diethylstilbestrol [Urbaniak 2006a]; ebselen [Urbaniak 2006a]; Ethacrynic acid [Urbaniak 2006a]; haloprogin [Urbaniak 2006a]; psammaplin A [Urbaniak 2006a]
IC50 in Trypanosoma brucei: 0.62 mM for ebselen [Urbaniak 2006a]; 3.1 mM for Ethacrynic acid [Urbaniak 2006a]; 5.6 mM for diamino(dimethylamino)methyl (E)-{(8alpha,13E,14alpha)-14-[2-(furan-3-yl)ethyl]-8-methylpodocarpan-13-ylidene}methyl sulfate [Urbaniak 2006a]; 13 mM for haloprogin [Urbaniak 2006a]; 14 mM for bisprasin [Urbaniak 2006a]; 15 mM for psammaplin A [Urbaniak 2006a]; 17 mM for diethylstilbestrol [Urbaniak 2006a]
Subunits in Trypanosoma brucei: dimer (The resulting model is composed of four subunits forming two physiological dimers (subunits AB and CD). Subunit A comprises residues -1150, 157237 and 249381, subunit B residues -1150, 158235 and 249381, subunit C residues -1152, 158237 and 248381 and subunit D residues -1150, 157235 and 249381.The -1 refers to a serine residue which precedes the initiating methionine and is an artifact of the expression plasmid that generates an N-terminal extension. There are several missing residues which belong to flexible surface loops. Each active site is occupied by well ordered NAD+ and UDP-FGal.) [Alphey 2006]
Crystal structure in Trypanosoma brucei: hanging drop method [Alphey 2006]
Application in Trypanosoma brucei: medicine (Trypanosoma brucei GalE is a validated drug target for African sleeping sickness. The Trypanosoma brucei enzyme can be selectively inhibited by small molecules that are not substrate analogues in vitro, although the mechanism of cytotoxicity of these inhibitors is unconfirmed. Of the compounds screened, ethacrynic acid displays the best therapeutic index, but is clinically used as a loop diuretic and was found to form multiple covalent adducts with TbGalE in vitro, limiting its potential as a lead compound.) [Urbaniak 2006a]; medicine (Galactosylation of one or more glycoprotein(s), most likely in the endosomal/lysosomal system, is essential for the survival of bloodstream form Trypanosoma brucei. GalE-encoded epimerase and the downstream UDP-Gal transporters and UDP-Gal-dependent glycosyltransferases may be exploitable as drug targets.) [Urbaniak 2006b]
Names used in Trypanosoma brucei: GalE [Alphey 2006]; UDP-galactose-4'-epimerase [Alphey 2006]; TbGalE [Urbaniak 2006a]; UDP-Glc 4-epimerase [Urbaniak 2006a]; UDP-glucose 4'-epimerase [Urbaniak 2006b]

Protein in Oryza sativa Japonica Group: UGE-1 (Q8LNZ3) (cv. Kaybonnet) [Guevara 2014]; UGE-2 (Q6ZDJ7) (variety Nipponbare fragile culm 24 (Osfc24) mutant) [Zhang 2020]
Natural substrates and products in Oryza sativa Japonica Group: UDP-glucose <=> UDP-galactose [Guevara 2014]; UDP-alpha-D-galactose <=> UDP-alpha-D-glucose [Zhang 2020]; UDP-alpha-D-glucose <=> UDP-alpha-D-galactose [Zhang 2020]
Cofactors in Oryza sativa Japonica Group: NAD+ [Guevara 2014]
Function in Oryza sativa Japonica Group: evolution (the rice genome contains four putative UGE-encoding genes (OsUGE1-4). All four predicted OsUGEs in rice carry an epimerase domain and belong to the NAD+ dependent epimerase/dehydratase family proteins that use NAD+ as a cofactor and nucleotide-sugars as substrates. Expression profiles of UGEs in Oryza sativa support distinct in planta roles throughout development) [Guevara 2014]; malfunction (enzyme overexpressing mutant OsUGE1-OX lines maintain 18-24% more sucrose and 12-22% less cellulose in shoots compared to wild-type when subjected to suboptimal N-levels. OsUGE1-OX lines maintain proportionally more galactose and glucose in the hemicellulosic polysaccharide profile of plants compared to wild-type plants when grown under low N. The altered cell wall C-partitioning during N-limitation in the OsUGE1-OX lines appears to be mediated by OsUGE1 via the repression of the cellulose synthesis associated genes, OsSus1, OsCesA4, 7, and 9. OsUGE1 shows phenotypic alteration at carbohydrate partitioning level in the transgenic lines, overexpressinon phenotypes, overview) [Guevara 2014]; physiological function (enzyme OsUGE1 plays an important role in carbohydrate partitioning to the cell wall in Oryza sativa) [Guevara 2014]; malfunction (mutation in OsUGE2 considerably affects cellulose biosynthesis, leading to reduced lignocellulose recalcitrance) [Zhang 2020]; physiological function (the enzyme (OsUGE2) participates in distinct metabolic pathways to co-modulate cellulose biosynthesis and wall assembly by dynamically providing UDP-alpha-D-galactose and UDP-alpha-D-glucose substrates. The enzyme (OsUGE2) mainly has enzyme activity in providing UDP-alpha-D-galactose as the substrate for the biosynthesis of arabinogalactan protein and chloroplast galactolipids) [Zhang 2020]
Expression in Oryza sativa Japonica Group: down-regulated (the expression level of OsUGE2 is significantly reduced in the Osfc24 mutant compared with the wild-type) [Zhang 2020]
Localisation in Oryza sativa Japonica Group: cell wall [Guevara 2014]
Source tissue in Oryza sativa Japonica Group: enzyme expression in relation to N levels in roots and shoots, overview [Guevara 2014]; root [Guevara 2014]; seedling [Guevara 2014]; shoot [Guevara 2014]
Variants in Oryza sativa Japonica Group: development of transgenic rice plants to constitutively overexpress the OsUGE-1 gene (OsUGE1-OX1-2). The transgenic rice lines are similar in size to wild-type plants at the vegetative stage and at maturity regardless of the N-level tested. OsUGE1-OX lines maintain 18-24% more sucrose and 12-22% less cellulose in shoots compared to wild-type when subjected to suboptimal N-levels. OsUGE1-OX lines maintain proportionally more galactose and glucose in the hemicellulosic polysaccharide profile of plants compared to wild-type plants when grown under low N. The altered cell wall C-partitioning during N-limitation in the OsUGE1-OX lines appears to be mediated by OsUGE1 via the repression of the cellulose synthesis associated genes, OsSus1, OsCesA4, 7, and 9. Seed characteristics of rice plants overexpressing OsUGE1 compared to wild-type rice, overview [Guevara 2014]
pH optimum in Oryza sativa Japonica Group: 8 (assay at) [Guevara 2014]
Temperature optimum in Oryza sativa Japonica Group: 37 °C (assay at) [Guevara 2014]
Cloning in Oryza sativa Japonica Group: gene OsUGE-1, phylogenetic analysis of the UGEs from Oryza sativa, recombinant overexpression in Oryza sativa via Agrobacterium tumefaciens-mediated transformation, real-time PCR enzyme expression analysis, recombinant expression of His6-tagged enzyme in Escherichia coli strain BL21(DE3) [Guevara 2014]
Purification in Oryza sativa Japonica Group: recombinant His6-tagged enzyme from Escherichia coli strain BL21(DE3) by nickel affinity chromatography [Guevara 2014]
Names used in Oryza sativa Japonica Group: OsUGE-1 [Guevara 2014]; OsUGE1 [Guevara 2014]; UDP-glucose 4-epimerase 1 [Guevara 2014]; UGE-1 [Guevara 2014]; uridine-diphospho-glucose 4-epimerase [Guevara 2014]; OsUGE2 [Zhang 2020]

Protein in Mycobacterium tuberculosis: galE1 (P9WN67) [Pardeshi 2017]
Natural substrates and products in Mycobacterium tuberculosis: UDP-glucose <=> UDP-galactose [Pardeshi 2017]
Substrates and products in Mycobacterium tuberculosis: the type II enzyme also has UDP-GalNAc 4-epimerase activity, EC 5.1.3.7 [Pardeshi 2017]
Cofactors in Mycobacterium tuberculosis: NAD+ (associated to enzyme residue Lys150) [Pardeshi 2017]
Specific activity in Mycobacterium tuberculosis: 0.78 µmol/min/mg (recombinant His-tagged enzyme, pH 8.0, 37°C, substrate UDP-glucose) [Pardeshi 2017]; 7.2 µmol/min/mg (recombinant His-tagged enzyme, pH 8.0, 37°C, substrate UDP-galactose) [Pardeshi 2017]
Function in Mycobacterium tuberculosis: evolution (sugar nucleotide epimerases, including UDP-Gal/Glc 4-epimerase, are a class of enzymes that belong to the extended SDR subfamily of the short chain dehydrogenase reductase (SDR) superfamily, enzyme Rv3634c belongs to the NAD+-dependent epimerase/dehydratase family of proteins (accession no. PF01370)) [Pardeshi 2017]; malfunction (mutations S121A and Y146F lead to complete loss of activity whereas mutation K150R leads to partial loss of activity. There are no gross changes in the secondary structures of any of these three mutants) [Pardeshi 2017]; Ser121 and Tyr146 are essential for epimerase activity of Rv3634c. The catalytic triad consisting of Ser, Tyr and Lys carries out proton transfer from nucleotide sugar to NAD+ and back, thus effecting the epimerization of the substrate [Pardeshi 2017]; physiological function (UDP-Gal/GalNAc epimerases differ from each other in their substrate specificity with respect to the utilization of N-acetylated derivatives and are accordingly classified into three types viz., type I, type II and type III. Type I enzymes utilize only UDP-Glc/Gal as substrates whereas Type III enzymes use only UDP-GlcNAc/GalNAc as substrates. Type II enzymes can utilize both as substrates) [Pardeshi 2017]
Variants in Mycobacterium tuberculosis: K150R (site-directed mutagenesis, the mutant shows reduced activity compared to the wild-type) [Pardeshi 2017]; addition of NAD+ to Lys150 significantly abrogates the loss of activity. None of the mutations affected the quaternary structure of the protein [Pardeshi 2017]; S121A (site-directed mutagenesis, inactive mutant) [Pardeshi 2017]; Y146F (site-directed mutagenesis, inactive mutant) [Pardeshi 2017]
Subunits in Mycobacterium tuberculosis: dimer [Pardeshi 2017]; enzyme secondary structure analysis using circular dichroism [Pardeshi 2017]
Molecular weight in Mycobacterium tuberculosis: 67000 Da (about, gel filtration, recombinant enzyme) [Pardeshi 2017]
pH optimum in Mycobacterium tuberculosis: 8 (assay at) [Pardeshi 2017]
Temperature optimum in Mycobacterium tuberculosis: 37 °C (assay at) [Pardeshi 2017]
Cloning in Mycobacterium tuberculosis: gene galE1 or Rv3634c, sequence comparisons, e.g. with the enzyme from Mycobacterium smegmatis strain mc2 4517, recombinant expression of His-tagged enzyme in Escherichia coli strains BL21(DE3)pLysS, BL21(DE3), BL21-CodonPlus(DE3)-RIPL, OverExpress C41(DE3), or OverExpress C43(DE3)pLysS, and recombinant expression of the enzyme in Mycobacterium smegmatis strain mc2 4517, none of these approaches leads to expression of the enzyme in the soluble form, except for strain BL21(DE3)pLysS, recombinant expression of enzyme mutants [Pardeshi 2017]
Purification in Mycobacterium tuberculosis: recombinant His-tagged wild-type and mutant enzymes from Escherichia coli strain BL21(DE3)pLysS by nickel affinity chromatography, ultrafiltration, and gel filtration [Pardeshi 2017]
Names used in Mycobacterium tuberculosis: galE1 [Pardeshi 2017]; H3634 [Pardeshi 2017]; Rv3634c [Pardeshi 2017]; UDP-Gal/Glc 4-epimerase [Pardeshi 2017]

Protein in Bifidobacterium bifidum: studied in [Lee 1978]
Substrates and products in Bifidobacterium bifidum: UDP-galactose -> UDP-glucose [Lee 1978]
Activators (+) in Bifidobacterium bifidum: fructose 4-phosphate (stimulates) [Lee 1978]; fructose 6-phosphate (stimulates) [Lee 1978]; Galactose 1-phosphate (stimulates) [Lee 1978]; glucose 1-phosphate (stimulates) [Lee 1978]; glucose 6-phosphate (stimulates) [Lee 1978]
Inhibitors (-) in Bifidobacterium bifidum: fructose 1,6-diphosphate (inhibition is enhanced by combination with UMP) [Lee 1978]; Galactose plus UMP (strong inhibition in the presence of UMP, no inhibition by UMP or sugar alone) [Lee 1978]; glucose plus UMP (strong inhibition in the presence of UMP, no inhibition by UMP or sugar alone) [Lee 1978]; HgCl2 [Lee 1978]; NEM [Lee 1978]; p-chloromercuribenzoate [Lee 1978]; UDP [Lee 1978]; UTP (slightly) [Lee 1978]
KM in Bifidobacterium bifidum: 0.53 mM for UDPgalactose [Lee 1978]; 1.4 mM for UDPglucose [Lee 1978]
Specific activity in Bifidobacterium bifidum: 41.8 µmol/min/mg [Lee 1978]
Subunits in Bifidobacterium bifidum: dimer (2 * 45000, SDS-PAGE) [Lee 1978]
Molecular weight in Bifidobacterium bifidum: 45000 Da (2 * 45000, SDS-PAGE) [Lee 1978]; 90000 Da (gel filtration) [Lee 1978]
pH optimum in Bifidobacterium bifidum: 8-9 [Lee 1978]
pH range in Bifidobacterium bifidum: 7-9.7 (7: about 50% of maximal activity, 9.7: about 40% of maximal activity) [Lee 1978]
Storage in Bifidobacterium bifidum: 4°C or -20°C, 0.2 mg/ml enzyme concentration, 0.01 M potassium phosphate buffer, pH 7.5. About 60% of the initial activity remains for 3 months at 4°C without any protector, and in the presence of 20% glycerol more than 80% of the activity remains [Lee 1978]

Protein in Bacillus anthracis: Q81JK4, Q81K34 [Dong 2009]
Natural substrates and products in Bacillus anthracis: the gene encodes a bifunctional enzyme with both UDP-GlcNAc 4-epimerase and UDP-Glc 4-epimerase activities and that no other annotated UDP-Glc 4-epimerase gene encodes a UDP-GlcNAc 4-epimerase [Dong 2009]; UDP-N-acetylgalactoseamine 4-epimerase encoded by gene BAS5304 also shows UDP-glucose 4-epimerase activity, overview [Dong 2009]; UDP-alpha-D-glucose <=> UDP-alpha-D-galactose [Dong 2009]; UDP-galactose <=> UDP-glucose [Dong 2009]
Substrates and products in Bacillus anthracis: no activity with UDP-N-acetylgalactoseamine [Dong 2009]
Cofactors in Bacillus anthracis: contains an NAD+ binding site [Dong 2009]; NAD+ [Dong 2009]
Metals and ions in Bacillus anthracis: Mg2+ [Dong 2009]; Mg2+ (4 mM are included in assay medium) [Dong 2009]
Molecular weight in Bacillus anthracis: 36900 Da (predicted by amino acid sequence) [Dong 2009]; 37800 Da (predicted by amino acid sequence) [Dong 2009]
pH optimum in Bacillus anthracis: 8 (assay at) [Dong 2009]
Temperature optimum in Bacillus anthracis: 37 °C (assay at) [Dong 2009]
Thermal stability in Bacillus anthracis: 100 °C (5 min, purified recombinant enzyme, inactivation) [Dong 2009]
Cloning in Bacillus anthracis: expression in Escherichia coli [Dong 2009]; gene BAS5114, DNA and amino acid sequence determination and analysis, expression in Escherichia coli strain BL21(DE3) [Dong 2009]
Purification in Bacillus anthracis: by using nickel-nitrilotriacetic acid affinity chromatography and gel filtration [Dong 2009]; recombinant enzyme from Escherichia coli strain BL21(DE3) [Dong 2009]
Names used in Bacillus anthracis: UDP-Glc 4-epimerase [Dong 2009]; UDP-GlcNAc 4-epimerase [Dong 2009]; UDP-glucose 4-epimerase [Dong 2009]

Protein in Pyrococcus horikoshii: PH0378 (O73960) [Chung 2012]
Substrates and products in Pyrococcus horikoshii: UDP-alpha-D-galactose -> UDP-alpha-D-glucose [Chung 2012]
Metals and ions in Pyrococcus horikoshii: Mn2+ (5 mM, activity is increased by 30%) [Chung 2012]
Inhibitors (-) in Pyrococcus horikoshii: Cu2+ (5 mM, 95% loss of activity) [Chung 2012]; Dimethylsulfoxide (10%, 26% inhibition) [Chung 2012]; methanol (10%, 26% inhibition) [Chung 2012]
KM in Pyrococcus horikoshii: 0.23 mM for UDP-alpha-D-galactose (pH 6.5, 60°C) [Chung 2012]; 2.24 mM for UDP-alpha-D-glucose (pH 6.5, 60°C) [Chung 2012]
kcat in Pyrococcus horikoshii: 1 s-1 for UDP-alpha-D-galactose (pH 6.5, 60°C) [Chung 2012]; 1.1 s-1 for UDP-alpha-D-glucose (pH 6.5, 60°C) [Chung 2012]
kcat/KM in Pyrococcus horikoshii: 0.49 mM-1 s-1 for UDP-alpha-D-glucose (pH 6.5, 60°C) [Chung 2012]; 4.34 mM-1 s-1 for UDP-alpha-D-galactose (pH 6.5, 60°C) [Chung 2012]
Subunits in Pyrococcus horikoshii: homodimer (2 * 35000, SDS-PAGE) [Chung 2012]
Molecular weight in Pyrococcus horikoshii: 35000 Da (2 * 35000, SDS-PAGE) [Chung 2012]; 70000 Da (gel filtration) [Chung 2012]
pH optimum in Pyrococcus horikoshii: 6.5 [Chung 2012]
pH range in Pyrococcus horikoshii: 6-9 (pH 6.0: about 80% of maximal activit, pH 9.0: about 50% of maximal activity) [Chung 2012]
Temperature optimum in Pyrococcus horikoshii: 65 °C [Chung 2012]
pH stability in Pyrococcus horikoshii: 5-8 (highly stable) [Chung 2012]
Thermal stability in Pyrococcus horikoshii: 60 °C (1 h, stable up to) [Chung 2012]
Cloning in Pyrococcus horikoshii: expression in Escherichia coli [Chung 2012]
Names used in Pyrococcus horikoshii: GalE [Chung 2012]

Protein in Xanthomonas campestris: pv.campestris, gene galE [Li 2013]
Natural substrates and products in Xanthomonas campestris: UDP-alpha-D-glucose <=> UDP-alpha-D-galactose [Li 2013]
Substrates and products in Xanthomonas campestris: UDP-alpha-D-glucose <=> UDP-alpha-D-galactose (residues Ser123, Tyr147, Asn177, Asn197, Arg229, Arg290, Asp293,and Tyr297 play a role in UDP-sugar binding) [Li 2013]
Cofactors in Xanthomonas campestris: NAD+ (the amino acids that interact with NADH are Asp31, Asn35, Ser36, Lys83, Asn98, Tyr147, and Lys151) [Li 2013]; NADH (the amino acids that interact with NADH are Asp31, Asn35, Ser36, Lys83, Asn98, Tyr147, and Lys151) [Li 2013]
Function in Xanthomonas campestris: evolution (the GalE enzyme is a member of the extended short-chain dehydrogenase/reductase superfamily of proteins. It has the two signature sequences of the extended SDR superfamily, a GxxGxxG motif, which is located near the cofactor binding pocket, and a YxxxK motif, in which the conserved tyrosine plays a key role in catalysis, are strictly conserved in Xanthomonas GalE as well as several crystallized GalE proteins from other bacteria) [Li 2013]; malfunction (a Xcc galE mutant has reduced biofilm formation ability) [Li 2013]; metabolism (the galE gene product is not the only enzyme responsible for UDP-glucose production in the organism) [Li 2013]; putative GalE catalytic residues are Ser124, Tyr147, and Lys151 [Li 2013]
Expression in Xanthomonas campestris: down-regulated (gene galE is subject to catabolite repression) [Li 2013]; up-regulated (gene galE is positively regulatedby Clp and RpfF) [Li 2013]
Source tissue in Xanthomonas campestris: galE transcription exhibits a distinct expression profile under different culture conditions [Li 2013]
Variants in Xanthomonas campestris: K151A (site-directed mutagenesis, inactive mutant) [Li 2013]; S123A (site-directed mutagenesis, inactive mutant) [Li 2013]; Y147A (site-directed mutagenesis, almost inactive mutant) [Li 2013]
Subunits in Xanthomonas campestris: x * 42213, sequence calculation [Li 2013]
Molecular weight in Xanthomonas campestris: 42213 Da (x * 42213, sequence calculation) [Li 2013]
pH optimum in Xanthomonas campestris: 8 (assay at) [Li 2013]
Temperature optimum in Xanthomonas campestris: 37 °C (assay at) [Li 2013]
Cloning in Xanthomonas campestris: galE transcription exhibits a distinct expressionprofile under different culture conditions, mapping of galE transcription initiation [Li 2013]
Names used in Xanthomonas campestris: GalE [Li 2013]; UDP-galactose 4-epimerase [Li 2013]

Protein in Pyrobaculum calidifontis: Pcal_0885 (A3MUJ4) [Sakuraba 2011]
Natural substrates and products in Pyrobaculum calidifontis: UDP-alpha-D-glucose -> UDP-alpha-D-galactose [Sakuraba 2011]; UDP-galactose -> UDP-glucose [Sakuraba 2011]
Cofactors in Pyrobaculum calidifontis: NAD+ [Sakuraba 2011]
KM in Pyrobaculum calidifontis: 3.9 mM for UDP-galactose (in 100 mM MES-NaOH (pH 5.5), at 70°C) [Sakuraba 2011]
kcat in Pyrobaculum calidifontis: 0.84 s-1 for UDP-galactose (in 100 mM MES-NaOH (pH 5.5), at 70°C) [Sakuraba 2011]
Variants in Pyrobaculum calidifontis: a GalE loop deletion mutant (mut1), in which residues 32-43 (NLSSGRREFVNP) of the NAD-binding loop are replaced with residues 33-40 (IVQRDTGG) of the corresponding loop from Thermoplasma volcanium binds NAD+ in a loose, reversible manner [Sakuraba 2011]
Subunits in Pyrobaculum calidifontis: homodimer (2 * 32000, SDS-PAGE) [Sakuraba 2011]
Molecular weight in Pyrobaculum calidifontis: 32000 Da (2 * 32000, SDS-PAGE) [Sakuraba 2011]; 51000 Da (gel filtration) [Sakuraba 2011]
pH optimum in Pyrobaculum calidifontis: 5.5 [Sakuraba 2011]
Temperature optimum in Pyrobaculum calidifontis: 70 °C [Sakuraba 2011]
Crystal structure in Pyrobaculum calidifontis: sitting drop vapor diffusion method, using 29% (v/v) 2-ethoxyethanol and 0.1 M cacodylate buffer (pH 6.6), at 20°C [Sakuraba 2011]
Cloning in Pyrobaculum calidifontis: expressed in Escherichia coli BL21(DE3) cells [Sakuraba 2011]
Purification in Pyrobaculum calidifontis: DEAE-Toyopearl column chromatography and Superdex 200 gel filtration [Sakuraba 2011]
Names used in Pyrobaculum calidifontis: GalE [Sakuraba 2011]; UDP-galactose-4-epimerase [Sakuraba 2011]; UGE [Sakuraba 2011]

Protein in Campylobacter jejuni: NCTC 11168 [Bernatchez 2005]
Natural substrates and products in Campylobacter jejuni: UDP-galactose <=> UDP-glucose (the bifunctional enzyme UDP-GlcNAc/Glc 4-epimerase is the sole supplier of the UDP-galactose and UDP-GalNAc required for synthesis of lipooligosaccharide) [Bernatchez 2005]; UDP-GalNAc <=> UDP-GlcNAc (the bifunctional enzyme UDP-GlcNAc/Glc 4-epimerase is the sole supplier of the UDP-galactose and UDP-GalNAc required for synthesis of lipooligosaccharide. The enzyme supplies the UDP-GalNAc required for the synthesis of the capsule) [Bernatchez 2005]
Substrates and products in Campylobacter jejuni: UDP-galactose <=> UDP-glucose [Bernatchez 2005]; UDP-GalNAc <=> UDP-GlcNAc [Bernatchez 2005]
KM in Campylobacter jejuni: 0.78 mM for UDP-glucose (37°C) [Bernatchez 2005]; 0.784 mM for UDP-galactose (37°C) [Bernatchez 2005]; 1.07 mM for UDP-GalNAc (37°C) [Bernatchez 2005]; 1.087 mM for UDP-GlcNAc (37°C) [Bernatchez 2005]
kcat in Campylobacter jejuni: 73.95 s-1 for UDP-glucose (37°C) [Bernatchez 2005]; 82.3 s-1 for UDP-GlcNAc (37°C) [Bernatchez 2005]; 247.9 s-1 for UDP-GalNAc (37°C) [Bernatchez 2005]; 290.1 s-1 for UDP-galactose (37°C) [Bernatchez 2005]
Cloning in Campylobacter jejuni: overproduction of MalE-Gne fusion protein in Escherichia coli [Bernatchez 2005]
Purification in Campylobacter jejuni: MalE-Gne fusion protein overproduced in Escherichia coli [Bernatchez 2005]
Names used in Campylobacter jejuni: GNE [Bernatchez 2005]; UDP-GlcNAc/Glc 4-epimerase (bifunctional enzyme) [Bernatchez 2005]

Protein in Saccharomyces fragilis: studied in [Mukherji 1986, Ray 1978a, Ray 1978b, Ray 1976, Gabrial 1975, Ray 1975a, Ray 1975b]
Natural substrates and products in Saccharomyces fragilis: enzyme may play a regulatory role in controlling the flux of galactose metabolism [Ray 1975b]
Substrates and products in Saccharomyces fragilis: UDP-galactose -> UDP-glucose (r) [Mukherji 1986, Ray 1975b]; UDP-galactose -> UDP-glucose [Ray 1978a, Ray 1978b, Ray 1976, Gabrial 1975, Ray 1975a]
Activators (+) in Saccharomyces fragilis: glucose 6-phosphate (strong activator) [Ray 1975b]
Inhibitors (-) in Saccharomyces fragilis: 1,2-Cyclohexanedione (protection by substrates and competitive inhibitors) [Mukherji 1986]; 2,3-Butanedione (protection by substrates and competitive inhibitors) [Mukherji 1986]; Phenylglyoxal (protection by substrates and competitive inhibitors) [Mukherji 1986]; 5,5'-dithiobis(2-nitrobenzoate) (reactivation in presence of mercaptoethanol, protection by UDPglucose or UDPgalactose, inactivated enzyme retains the dimeric structure and NAD+ is not dissociated from the protein moiety) [Ray 1978b]; 5'-UMP [Gabrial 1975, Ray 1975a]
KM in Saccharomyces fragilis: 0.12 mM for UDPgalactose [Mukherji 1986]; enzyme shows Michaelis kinetics with UDPgalactose as the substrate and allosteric kinetics with UDPglucose as the substrate [Ray 1978a]; classical hyperbolic kinetics with UDPgalactose, allosteric kinetics with UDPglucose [Ray 1975b]
Thermal stability in Saccharomyces fragilis: 42 °C (7 min, inactivation by dissociation of NAD+) [Ray 1976]; 45 °C (3 min, inactivation by dissociation of NAD+) [Ray 1976]; 41 °C (2 min, desensitization by heat converts the enzyme to its ultimate catalytic form) [Ray 1975a]

Protein in Aspergillus fumigatus: genes uge3 and uge5 encoding isozymes Uge3 and Uge5 [Lee 2014]
Natural substrates and products in Aspergillus fumigatus: UDP-alpha-D-glucose -> UDP-alpha-D-galactose [Lee 2014]
Function in Aspergillus fumigatus: malfunction (In the absence of Uge5, Uge3 activity is sufficient for growth on galactose and the synthesis of galactosaminogalactan containing lower levels of galactose but not the synthesis of galactofuranose. A double deletion of uge5 and uge3 blocked growth on galactose and synthesis of both galactofuranose and galactosaminogalactan, phenotypes, overview) [Lee 2014]; metabolism (overlapping and distinct roles of UDP-glucose 4-epimerases in galactose metabolism and the synthesis of galactose-containing cell wall polysaccharides, galactosaminogalactan synthesis requires the UDP-glucose 4-epimerases, Uge5 and Uge3, whereas galactomannan synthesis requires Uge5 alone, overview) [Lee 2014]; homology structural modeling, overview [Lee 2014]; physiological function (Uge5 is the dominant UDP-glucose 4-epimerase in Aspergillus fumigatus and is essential for normal growth in galactose-based medium. Uge5 is required for synthesis of the galactofuranose component of galactomannan and contributes galactose to the synthesis of galactosaminogalactan. Uge3 can mediate production of both UDP-galactose and UDP-N-acetylgalactosamine, cf. EC 5.1.3.7, and is required for the production of galactosaminogalactan but not galactomannan) [Lee 2014]
Localisation in Aspergillus fumigatus: cell wall [Lee 2014]
Source tissue in Aspergillus fumigatus: conidium [Lee 2014]
Variants in Aspergillus fumigatus: generation of single disruption mutants and DELTAuge3 DELTAuge5 double mutant, phenotypes, overview [Lee 2014]
Subunits in Aspergillus fumigatus: homology structural modeling, overview [Lee 2014]
pH optimum in Aspergillus fumigatus: 8 (assay at) [Lee 2014]
Temperature optimum in Aspergillus fumigatus: 37 °C (assay at) [Lee 2014]
Cloning in Aspergillus fumigatus: genes uge3 and uge5, DNA and amino acid sequence determination and analysis, expression in Escherichia coli strain BL21(DE3), expression as fluorescence labeled proteins uge3-gfp and uge5-rfp in Aspergillus. fumigatus strain Af293 [Lee 2014]
Purification in Aspergillus fumigatus: recombinant His6-tagged isozymes from Escherichia coli strain BL21(DE3) by nickel affinity chromatography and gel filtration [Lee 2014]
Names used in Aspergillus fumigatus: UGE3 [Lee 2014]; UGE5 [Lee 2014]

Protein in Albuca bracteata: A0A168GPL0, A0A168GPR3 (A0A168GPL0: UGE1; i.e. Albuca bracteata or Ornithogalum longebracteatum; A0A168GPR3: UGE2; i.e. Albuca bracteata or Ornithogalum longebracteatum) [Yin 2016]
Natural substrates and products in Albuca bracteata: UDP-glucose <=> UDP-galactose [Yin 2016]
Function in Albuca bracteata: evolution (bifunctional UDP-glucose 4-epimerases, UGEs, with UDP-xylose 4-epimerase (EC 5.1.3.5) activity are conserved in vascular plants) [Yin 2016]; physiological function (the enzyme is involved in the biosynthesis of anti-tumor polysaccharides in Ornithogalum caudatum. UGE also plays a key role in carbohydrate partitioning, plant growth and development. Enzyme UGE is important in the composition of the sugar nucleotide pools) [Yin 2016]; physiological function (the enzyme is involved in the biosynthesis of anti-tumor polysaccharides in Ornithogalum caudatum. UXE also plays a key role in carbohydrate partitioning, plant growth and development. Enzyme UXE is important in the composition of the sugar nucleotide pools) [Yin 2016]
Source tissue in Albuca bracteata: bulb [Yin 2016]; bulb (sterile) [Yin 2016]
pH optimum in Albuca bracteata: 7 (assay at) [Yin 2016]
Temperature optimum in Albuca bracteata: 30 °C (assay at) [Yin 2016]
Cloning in Albuca bracteata: gene UGE1, transcriptome-guided search by transcriptome analysis of Ornithogalum caudatum unigenes, cloning, DNA and amino acid sequence determination and analysis, sequence comparisons and phylogenetic tree, recombinant expression of soluble His-tagged N-terminally truncated enzyme in Escherichia coli strain [Yin 2016]; gene UGE2, transcriptome-guided search by transcriptome analysis of Ornithogalum caudatum unigenes, cloning, DNA and amino acid sequence determination and analysis, sequence comparisons and phylogenetic tree, recombinant expression of soluble His-tagged N-terminally truncated enzyme in Escherichia coli strain Transetta (DE3) [Yin 2016]
Names used in Albuca bracteata: UDP-glucose 4-epimerase [Yin 2016]; UGE [Yin 2016]; UGE1 [Yin 2016]; UGE2 [Yin 2016]

References:
[Mukherji 1986] Mukherji, S.; Bhaduri, A. UDP-glucose 4-epimerase from Saccharomyces fragilis. Presence of an essential arginine residue at the substrate-binding site of the enzyme (1986), J. Biol. Chem., 261, 4519-4524.
[Ray 1978a] Ray, M.; Bhaduri, A. UDPglucose 4-epimerase from Saccharomyces fragilis: asymmetry in allosteric properties leads to unidirectional catalysis (1978), Biochem. Biophys. Res. Commun., 85, 242-248.
[Ray 1978b] Ray, M.; Kar, K.; Bhaduri, A. UDP-glucose 4-epimerase from Saccharomyces fragilis. Involvement of sulfhydryl group(s) at the active site (1978), Biochim. Biophys. Acta, 526, 635-639.
[Lee 1978] Lee, L.J.; Kimura, A.; Tochikura, T. Purification and properties of UDP-galactose 4-epimerase from Bifidobacterium bifidum (1978), Agric. Biol. Chem., 42, 731-737.
[Ray 1976] Ray, M.; Bhaduri, A. Uridine-diphosphate-glucose 4-epimerase from Saccharomyces fragilis (1976), Eur. J. Biochem., 70, 319-323.
[Gabrial 1975] Gabrial, O.; Kalckar, H.M.; Darrow, R.A. UDP-galactose-4-epimerase (1975), ubunit enzymes: biochemistry and function (Ebner, K. B., ed.), 2, 85-135.
[Ray 1975a] Ray, M.; Bhaduri, A. UDPglucose 4-epimerase from Saccharomyces fragilis: desensitization with heat (1975), Biochem. Biophys. Res. Commun., 67, 877-882.
[Ray 1975b] Ray, M.; Bhaduri, A. UDPglucose 4-epimerase from Saccharomyces fragilis. Allosteric kinetics with UDP-glucose as substrate (1975), J. Biol. Chem., 250, 4373-4375.
[Bernatchez 2005] Bernatchez, S.; Szymanski, C.M.; Ishiyama, N.; Li, J.; Jarrell, H.C.; Lau, P.C.; Berghuis, A.M.; Young, N.M.; Wakarchuk, W.W. A single bifunctional UDP-GlcNAc/Glc 4-epimerase supports the synthesis of three cell surface glycoconjugates in Campylobacter jejuni (2005), J. Biol. Chem., 280, 4792-4802.
[Alphey 2006] Alphey, M.S.; Burton, A.; Urbaniak, M.D.; Boons, G.J.; Ferguson, M.A.; Hunter, W.N. Trypanosoma brucei UDP-galactose-4-epimerase in ternary complex with NAD+ and the substrate analog UDP-4-deoxy-4-fluoro-alpha -D-galactose (2006), Acta Crystallogr. Sect. F, F62, 829-834.
[Urbaniak 2006a] Urbaniak, M.D.; Tabudravu, J.N.; Msaki, A.; Matera, K.M.; Brenk, R.; Jaspars, M.; Ferguson, M.A. Identification of novel inhibitors of UDP-Glc 4-epimerase, a validated drug target for african sleeping sickness (2006), Bioorg. Med. Chem. Lett., 16, 5744-5747.
[Urbaniak 2006b] Urbaniak, M.D.; Turnock, D.C.; Ferguson, M.A. Galactose starvation in a bloodstream form Trypanosoma brucei UDP-glucose 4-epimerase conditional null mutant (2006), Eukaryot. Cell, 5, 1906-1913.
[Dong 2009] Dong, S.; Chesnokova, O.N.; Turnbough, C.L.; Pritchard, D.G. Identification of the UDP-N-acetylglucosamine 4-epimerase involved in exosporium protein glycosylation in Bacillus anthracis (2009), J. Bacteriol., 191, 7094-7101.
[Sakuraba 2011] Sakuraba, H.; Kawai, T.; Yoneda, K.; Ohshima, T. Crystal structure of UDP-galactose 4-epimerase from the hyperthermophilic archaeon Pyrobaculum calidifontis (2011), Arch. Biochem. Biophys., 51, 126-134.
[Chung 2012] Chung, S.K.; Ryu, S.I.; Lee, S.B. Characterization of UDP-glucose 4-epimerase from Pyrococcus horikoshii: regeneration of UDP to produce UDP-galactose using two-enzyme system with trehalose (2012), Biores. Technol., 110, 423-429.
[Lee 2014] Lee, M.J.; Gravelat, F.N.; Cerone, R.P.; Baptista, S.D.; Campoli, P.V.; Choe, S.I.; Kravtsov, I.; Vinogradov, E.; Creuzenet, C.; Liu, H.; Berghuis, A.M.; Latge, J.P.; Filler, S.G.; Fontaine, T.; Sheppard, D.C. Overlapping and distinct roles of Aspergillus fumigatus UDP-glucose 4-epimerases in galactose metabolism and the synthesis of galactose-containing cell wall polysaccharides (2014), J. Biol. Chem., 289, 1243-1256.
[Li 2013] Li, C.T.; Liao, C.T.; Du, S.C.; Hsiao, Y.P.; Lo, H.H.; Hsiao, Y.M. Functional characterization and transcriptional analysis of galE gene encoding a UDP-galactose 4-epimerase in Xanthomonas campestris pv. campestris (2013), Microbiol. Res., 169, 441-452.
[Pardeshi 2017] Pardeshi, P.; Rao, K.K.; Balaji, P.V. Rv3634c from Mycobacterium tuberculosis H37Rv encodes an enzyme with UDP-Gal/Glc and UDP-GalNAc 4-epimerase activities (2017), PLoS ONE, 12, e0175193 .
[Guevara 2014] Guevara, D.R.; El-Kereamy, A.; Yaish, M.W.; Mei-Bi, Y.; Rothstein, S.J. Functional characterization of the rice UDP-glucose 4-epimerase 1, OsUGE1 a potential role in cell wall carbohydrate partitioning during limiting nitrogen conditions (2014), PLoS ONE, 9, e96158 .
[Yin 2016] Yin, S.; Kong, J. Transcriptome-guided discovery and functional characterization of two UDP-sugar 4-epimerase families involved in the biosynthesis of anti-tumor polysaccharides in Ornithogalum caudatum (2016), RSC Adv., 6, 37370-37384 .
[Zhang 2020] Zhang, R.; Hu, H.; Wang, Y.; Hu, Z.; Ren, S.; Li, J.; He, B.; Wang, Y.; Xia, T.; Chen, P.; Xie, G.; Peng, L. A novel rice fragile culm 24 mutant encodes a UDP-glucose epimerase that affects cell wall properties and photosynthesis (2020), J. Exp. Bot., 71, 2956-2969.